Reaction: H(+) (MNXM1) [side 1] + ADP (MNXM40333) [side 1] + iduronate (MNXM727435) [side 1] + phosphate (MNXM9) [side 1] = ATP (MNXM3) [side 1] + iduronate (MNXM727435) [side 2] + H2O (WATER) [side 1]
Mass and charge balanced. Transport between compartments.
Compounds:
- H(+) (MNXM1; mnx:PROTON), H, charge 1, SMILES [H+]
- ADP (MNXM40333; chebi:456216), C10H12N5O10P2, charge -3, SMILES NC1=NC=NC2=C1N=CN2[C@@H]1O[C@H](COP(=O)([O-])OP(=O)([O-])[O-])[C@@H](O)[C@H]1O
- iduronate (MNXM727435; seedM:cpd29309)
- phosphate (MNXM9; chebi:43474), HO4P, charge -2, SMILES [H]OP(=O)([O-])[O-]
- ATP (MNXM3; chebi:30616), C10H12N5O13P3, charge -4, SMILES NC1=NC=NC2=C1N=CN2[C@@H]1O[C@H](COP(=O)([O-])OP(=O)([O-])OP(=O)([O-])[O-])[C@@H](O)[C@H]1O
- H2O (WATER; mnx:WATER), H2O, charge 0, SMILES [H]O[H]

The same reaction in each source database:
- ModelSEED: H2O [inside] + ATP [inside] + iduronate [outside] = ADP [inside] + Phosphate [inside] + H+ [inside] + iduronate [inside]

Names: TRANS-RXNAVI-26732.ce.brachyexp.IDURONATE_IDURONATE

Source identifiers: ModelSEED rxn29770
MetaNetX MNXR178990
